EC 3.4.24.15: thimet oligopeptidase (BRENDA) (part 3 of 6)
Reaction: Preferential cleavage of bonds with hydrophobic residues at P1, P2 and P3' and a small residue at P1' in substrates of 5-15 residues
KM in Rattus norvegicus: 0.0016 mM for Abz-GFSLFRQEDDnp (pH 7.4, 37°C, recombinant GST-tagged wild-type enzyme) [Machado 2007]; 0.0021 mM for Abz-GFSEFRQEDDnp (pH 7.4, 37°C, recombinant GST-tagged mutant Y605F) [Machado 2007]; 0.0022 mM for 2-aminobenzoyl-GFSPFRQ-(N-2,4-dinitrophenyl)ethylenediamine (pH 7.4, 37°C, recombinant GST-tagged wild-type enzyme) [Machado 2007]; 0.0023 mM for Abz-GFSyFRQEDDnp (pH 7.4, 37°C, recombinant GST-tagged mutant Y605F) [Machado 2007]; 0.003 mM for Abz-GFSEFRQEDDnp (pH 7.4, 37°C, recombinant GST-tagged mutant Y605A) [Machado 2007]; 0.0032 mM for Abz-GFSLFRQEDDnp (pH 7.4, 37°C, recombinant GST-tagged mutant Y605F) [Machado 2007]; 0.0033 mM for Abz-GFSFFRQEDDnp (pH 7.4, 37°C, recombinant GST-tagged mutant Y605F) [Machado 2007]; 0.0037 mM for Abz-GFSSFRQEDDnp (pH 7.4, 37°C, recombinant GST-tagged wild-type enzyme) [Machado 2007]; 0.0043 mM for 2-aminobenzoyl-GFSPFRQ-(N-2,4-dinitrophenyl)ethylenediamine (pH 7.4, 37°C, recombinant GST-tagged mutant Y605A) [Machado 2007]; 0.0044 mM for Abz-GFSRFRQEDDnp (pH 7.4, 37°C, recombinant GST-tagged mutant Y605F) [Machado 2007]; 0.0047 mM for Abz-GFSAFRQEDDnp (pH 7.4, 37°C, recombinant GST-tagged mutant Y605F) [Machado 2007]; 0.0047 mM for Abz-GFSSFRQEDDnp (pH 7.4, 37°C, recombinant GST-tagged mutant Y605F) [Machado 2007]; 0.005 mM for Abz-GFSIFRQEDDnp (pH 7.4, 37°C, recombinant GST-tagged mutant Y605A) [Machado 2007]; 0.0054 mM for Abz-GFSQFRQEDDnp (pH 7.4, 37°C, recombinant GST-tagged mutant Y605F) [Machado 2007]; 0.0058 mM for Abz-GFSQFRQEDDnp (pH 7.4, 37°C, recombinant GST-tagged mutant Y605A) [Machado 2007]; 0.0074 mM for Abz-GFSWFRQEDDnp (pH 7.4, 37°C, recombinant GST-tagged mutant Y605A) [Machado 2007]; 0.0075 mM for Abz-GFSEFRQEDDnp (pH 7.4, 37°C, recombinant GST-tagged wild-type enzyme) [Machado 2007]; 0.0076 mM for Abz-GFSHFRQEDDnp (pH 7.4, 37°C, recombinant GST-tagged wild-type enzyme) [Machado 2007]; 0.0086 mM for Abz-GFSHFRQEDDnp (pH 7.4, 37°C, recombinant GST-tagged mutant Y605F) [Machado 2007]; 0.0096 mM for Abz-GFSHFRQEDDnp (pH 7.4, 37°C, recombinant GST-tagged mutant Y605A) [Machado 2007]; 0.0098 mM for Abz-GFSAFRQEDDnp (pH 7.4, 37°C, recombinant GST-tagged mutant Y605A) [Machado 2007]; 0.01 mM for Abz-GFSRFRQEDDnp (pH 7.4, 37°C, recombinant GST-tagged mutant Y605A) [Machado 2007]; 0.0102 mM for Abz-GFSLFRQEDDnp (pH 7.4, 37°C, recombinant GST-tagged mutant Y605A) [Machado 2007]; 0.011 mM for Abz-GFSyFRQEDDnp (pH 7.4, 37°C, recombinant GST-tagged mutant Y605A) [Machado 2007]; 0.016 mM for Abz-GFSFFRQEDDnp (pH 7.4, 37°C, recombinant GST-tagged mutant Y605A) [Machado 2007]
KM in Rattus norvegicus: 0.02 mM for Abz-GFSSFRQEDDnp (pH 7.4, 37°C, recombinant GST-tagged mutant Y605A) [Machado 2007]; 0.000041 mM for 7-methoxycoumarin-4-acetyl-[Ala7, Lys(dinitrophenol)9]-bradykinin (mutant G603A/G604A, 23°C, pH 7.8) [Bruce 2008]; 0.000054 mM for 7-methoxycoumarin-4-acetyl-[Ala7, Lys(dinitrophenol)9]-bradykinin (mutant G603A, 23°C, pH 7.8) [Bruce 2008]; 0.000057 mM for 7-methoxycoumarin-4-acetyl-[Ala7, Lys(dinitrophenol)9]-bradykinin (wild-type, 23°C, pH 7.8) [Bruce 2008]; 0.00008 mM for 7-methoxycoumarin-4-acetyl-[Ala7, Lys(dinitrophenol)9]-bradykinin (mutant Y605F, 23°C, pH 7.8) [Bruce 2008]; 0.00009 mM for 7-methoxycoumarin-4-acetyl-[Ala7, Lys(dinitrophenol)9]-bradykinin (mutant G604A, 23°C, pH 7.8) [Bruce 2008]; 0.000129 mM for 7-methoxycoumarin-4-acetyl-[Ala7, Lys(dinitrophenol)9]-bradykinin (mutant G599A, 23°C, pH 7.8) [Bruce 2008]; 0.000136 mM for 7-methoxycoumarin-4-acetyl-[Ala7, Lys(dinitrophenol)9]-bradykinin (mutant G611A, 23°C, pH 7.8) [Bruce 2008]; 0.00051 mM for 7-methoxycoumarin-4-acetyl-[Ala7, Lys(dinitrophenol)9]-bradykinin (mutant Y605FY612F, 23°C, pH 7.8) [Bruce 2008]; 0.00057 mM for 7-methoxycoumarin-4-acetyl-[Ala7, Lys(dinitrophenol)9]-bradykinin (mutant Y612F, 23°C, pH 7.8) [Bruce 2008]; 0.0012 mM for (7-methoxycoumarin-4-yl)acetyl-Leu-Glu-Asn-Lys-Pro-Arg-Arg-Pro-Lys(Dnp)-OH (wild-type, 23°C, pH 7.8) [Bruce 2008]; 0.0021 mM for 7-methoxycoumarin-4-acetyl-[Ala7, Lys(dinitrophenol)9]-bradykinin (mutant G603P, 23°C, pH 7.8) [Bruce 2008]; 0.0025 mM for (7-methoxycoumarin-4-yl)acetyl-Leu-Glu-Asn-Lys-Pro-Arg-Arg-Pro-Lys(Dnp)-OH (mutant G599A, 23°C, pH 7.8) [Bruce 2008]; 0.0026 mM for (7-methoxycoumarin-4-yl)acetyl-Leu-Glu-Asn-Lys-Pro-Arg-Arg-Pro-Lys(Dnp)-OH (mutant G604A, 23°C, pH 7.8) [Bruce 2008]; 0.0026 mM for (7-methoxycoumarin-4-yl)acetyl-Leu-Glu-Asn-Lys-Pro-Arg-Arg-Pro-Lys(Dnp)-OH (mutant Y612F, 23°C, pH 7.8) [Bruce 2008]; 0.0029 mM for (7-methoxycoumarin-4-yl)acetyl-Leu-Glu-Asn-Lys-Pro-Arg-Arg-Pro-Lys(Dnp)-OH (mutant G603A, 23°C, pH 7.8) [Bruce 2008]; 0.0029 mM for (7-methoxycoumarin-4-yl)acetyl-Leu-Glu-Asn-Lys-Pro-Arg-Arg-Pro-Lys(Dnp)-OH (mutant G603P, 23°C, pH 7.8) [Bruce 2008]; 0.0031 mM for (7-methoxycoumarin-4-yl)acetyl-Leu-Glu-Asn-Lys-Pro-Arg-Arg-Pro-Lys(Dnp)-OH (mutant Y605FY612F, 23°C, pH 7.8) [Bruce 2008]; 0.00401 mM for 7-methoxycoumarin-4-acetyl-Pro-Leu-Gly-Pro-Lys-dinitrophenol (mutant G603A, 23°C, pH 7.8) [Bruce 2008]; 0.00408 mM for 7-methoxycoumarin-4-acetyl-Pro-Leu-Gly-Pro-Lys-dinitrophenol (mutant G599A, 23°C, pH 7.8) [Bruce 2008]
KM in Rattus norvegicus: 0.0042 mM for (7-methoxycoumarin-4-yl)acetyl-Leu-Glu-Asn-Lys-Pro-Arg-Arg-Pro-Lys(Dnp)-OH (mutant Y605F, 23°C, pH 7.8) [Bruce 2008]; 0.005 mM for (7-methoxycoumarin-4-yl)acetyl-Leu-Glu-Asn-Lys-Pro-Arg-Arg-Pro-Lys(Dnp)-OH (mutant G611A, 23°C, pH 7.8) [Bruce 2008]; 0.00543 mM for 7-methoxycoumarin-4-acetyl-Pro-Leu-Gly-Pro-Lys-dinitrophenol (mutant G603A/G604A, 23°C, pH 7.8) [Bruce 2008]; 0.0057 mM for (7-methoxycoumarin-4-yl)acetyl-Leu-Glu-Asn-Lys-Pro-Arg-Arg-Pro-Lys(Dnp)-OH (mutant G603A/G604A, 23°C, pH 7.8) [Bruce 2008]; 0.00643 mM for 7-methoxycoumarin-4-acetyl-Pro-Leu-Gly-Pro-Lys-dinitrophenol (mutant G603P, 23°C, pH 7.8) [Bruce 2008]; 0.0067 mM for 7-methoxycoumarin-4-acetyl-Pro-Leu-Gly-Pro-Lys-dinitrophenol (mutant G611A, 23°C, pH 7.8) [Bruce 2008]; 0.00788 mM for 7-methoxycoumarin-4-acetyl-Pro-Leu-Gly-Pro-Lys-dinitrophenol (wild-type, 23°C, pH 7.8) [Bruce 2008]; 0.0081 mM for 7-methoxycoumarin-4-acetyl-Pro-Leu-Gly-Pro-Lys-dinitrophenol (mutant Y605FY612F, 23°C, pH 7.8) [Bruce 2008]; 0.0082 mM for 7-methoxycoumarin-4-acetyl-Pro-Leu-Gly-Pro-Lys-dinitrophenol (mutant Y605F, 23°C, pH 7.8) [Bruce 2008]; 0.00825 mM for 7-methoxycoumarin-4-acetyl-Pro-Leu-Gly-Pro-Lys-dinitrophenol (mutant G604A, 23°C, pH 7.8) [Bruce 2008]; 0.009 mM for 7-methoxycoumarin-4-acetyl-Pro-Leu-Gly-Pro-Lys-dinitrophenol (mutant Y612F, 23°C, pH 7.8) [Bruce 2008]; 0.014 mM for (7-methoxycoumarin-4-yl)acetyl-Glu-His-Trp-Ser-Tyr-Gly-Leu-Arg-Pro-OH (mutant Y605FY612F, 23°C, pH 7.8) [Bruce 2008]; 0.024 mM for (7-methoxycoumarin-4-yl)acetyl-Glu-His-Trp-Ser-Tyr-Gly-Leu-Arg-Pro-OH (wild-type, 23°C, pH 7.8) [Bruce 2008]; 0.034 mM for (7-methoxycoumarin-4-yl)acetyl-Glu-His-Trp-Ser-Tyr-Gly-Leu-Arg-Pro-OH (mutant Y612F, 23°C, pH 7.8) [Bruce 2008]; 0.037 mM for (7-methoxycoumarin-4-yl)acetyl-Glu-His-Trp-Ser-Tyr-Gly-Leu-Arg-Pro-OH (mutant Y605F, 23°C, pH 7.8) [Bruce 2008]
kcat in Rattus norvegicus: 4.54 s-1 for benzoyl-Gly-Gly-Ala-Phe-p-aminobenzoate [Orlowski 1989]; 5.3 s-1 for benzoyl-Gly-Ala-Ala-Gly [Orlowski 1989]; 7.9 s-1 for pGlu-Leu-Tyr-Glu-Asn-Lys-Pro-Arg-Arg-Pro-Tyr-Ile-Leu [Orlowski 1989]; 12 s-1 for pGlu-His-Trp-Ser-Tyr-Gly-Leu-Arg-Pro-Gly-NH2 [Orlowski 1989]; 17 s-1 for benzoyl-Gly-Ala-Ala-Leu-p-aminobenzoate [Orlowski 1989]; 19.2 s-1 for benzoyl-Gly-Phe-Ala-Phe-p-aminobenzoate [Orlowski 1989]; 33.8 s-1 for Arg-Pro-Pro-Gly-Phe-Ser-Pro-Phe-Arg [Orlowski 1989]; 37.9 s-1 for Tyr-Gly-Gly-Phe-Leu-Arg-Lys-Tyr-Pro [Orlowski 1989]; 48.3 s-1 for benzoyl-Gly-Ala-Ala-Phe-p-aminobenzoate [Orlowski 1989]; 86.4 s-1 for Tyr-Gly-Gly-Phe-Leu-Arg-Arg-Ile [Orlowski 1989]; 94.1 s-1 for tert-butoxycarbonyl-Phe-Ala-Ala-Phe-p-aminobenzoate [Orlowski 1989]; 179 s-1 for benzoyl-Gly-Ala-Ala-Phe-p-aminobenzoate [Orlowski 1989]; 1.15 s-1 for benzoyl-Gly-Ala-Ala-Gly-p-aminobenzoate [Orlowski 1983]; 1.45 s-1 for benzoyl-Gly-Gly-Ala-Phe-p-aminobenzoate [Orlowski 1983]; 2.2 s-1 for benzoyl-Gly-Asp-Ala-Ala-Phe-4-aminobenzoate [Orlowski 1983]; 2.75 s-1 for benzoyl-Gly-Phe-Ala-Ala-Phe-p-aminobenzoate [Orlowski 1983]; 3.1 s-1 for benzoyl-Gly-Ala-Ala-Leu-p-aminobenzoate [Orlowski 1983]; 4.77 s-1 for benzoyl-Gly-Ala-Ala-Phe-p-aminobenzoate [Orlowski 1983]; 5.25 s-1 for benzoyl-Gly-Arg-Ala-Ala-Phe-4-aminobenzoate [Orlowski 1983]; 6.2 s-1 for benzoyl-Gly-Phe-Phe-Ala-Ala-Phe-p-aminobenzoate [Orlowski 1983]; 8.6 s-1 for benzoyl-Gly-Phe-Ala-Ala-Phe-p-aminobenzoate [Orlowski 1983]; 10.1 s-1 for benzoyl-Gly-Lys-Arg-Ala-Ala-Phe-p-aminobenzoate [Orlowski 1983]; 21.5 s-1 for tert-butoxycarbonyl-Phe-Ala-Ala-Phe-p-aminobenzoate [Orlowski 1983]; 0.53 s-1 for (o-aminobenzoyl)-EFSPFRQ-(N-(2,4-dinitrophenyl)ethylenediamine) (pH 7.4, 37°C, cleavage of F-S bond) [Oliveira 2001]; 0.67 s-1 for (o-aminobenzoyl)-SFSPFRQ-(N-(2,4-dinitrophenyl)ethylenediamine) (pH 7.4, 37°C, cleavage of F-S bond) [Oliveira 2001]; 0.7 s-1 for (o-aminobenzoyl)-GFSEFRQ-(N-(2,4-dinitrophenyl)ethylenediamine) (pH 7.4, 37°C) [Oliveira 2001]; 0.74 s-1 for (o-aminobenzoyl)-GFSPLRQ-(N-(2,4-dinitrophenyl)ethylenediamine) (pH 7.4, 37°C, cleavage of P-X bond) [Oliveira 2001]; 0.75 s-1 for (o-aminobenzoyl)-NFSPFRQ-(N-(2,4-dinitrophenyl)ethylenediamine) (pH 7.4, 37°C, cleavage of F-S bond) [Oliveira 2001]; 0.77 s-1 for (o-aminobenzoyl)-GFSPFRR-(N-(2,4-dinitrophenyl)ethylenediamine) (pH 7.4, 37°C) [Oliveira 2001]; 0.82 s-1 for (o-aminobenzoyl)-GFSPFQQ-(N-(2,4-dinitrophenyl)ethylenediamine) (pH 7.4, 37°C, cleavage of F-S bond) [Oliveira 2001]
kcat in Rattus norvegicus: 0.89 s-1 for (o-aminobenzoyl)-GFHPFRQ-(N-(2,4-dinitrophenyl)ethylenediamine) (pH 7.4, 37°C) [Oliveira 2001]; 0.94 s-1 for (o-aminobenzoyl)-IFSPFRQ-(N-(2,4-dinitrophenyl)ethylenediamine) (pH 7.4, 37°C, cleavage of F-S bond) [Oliveira 2001]; 1 s-1 for (o-aminobenzoyl)-DFSPFRQ-(N-(2,4-dinitrophenyl)ethylenediamine) (pH 7.4, 37°C, cleavage of F-S bond) [Oliveira 2001]; 1.1 s-1 for (o-aminobenzoyl)-QFSPFRQ-(N-(2,4-dinitrophenyl)ethylenediamine) (pH 7.4, 37°C, cleavage of F-S bond) [Oliveira 2001]; 1.1 s-1 for (o-aminobenzoyl)-GFSPFFQ-(N-(2,4-dinitrophenyl)ethylenediamine) (pH 7.4, 37°C, cleavage of P-F bond) [Oliveira 2001]; 1.2 s-1 for (o-aminobenzoyl)-GFSPFSQ-(N-(2,4-dinitrophenyl)ethylenediamine) (pH 7.4, 37°C, cleavage of F-S bond) [Oliveira 2001]; 1.4 s-1 for (o-aminobenzoyl)-EFSPFRQ-(N-(2,4-dinitrophenyl)ethylenediamine) (pH 7.4, 37°C, cleavage of P-F bond) [Oliveira 2001]; 1.4 s-1 for (o-aminobenzoyl)-GFSPFSQ-(N-(2,4-dinitrophenyl)ethylenediamine) (pH 7.4, 37°C, cleavage of P-F bond) [Oliveira 2001]; 1.5 s-1 for (o-aminobenzoyl)-GFSQFRQ-(N-(2,4-dinitrophenyl)ethylenediamine) (pH 7.4, 37°C) [Oliveira 2001]; 1.5 s-1 for (o-aminobenzoyl)-GFSPERQ-(N-(2,4-dinitrophenyl)ethylenediamine) (pH 7.4, 37°C, cleavage of F-S bond) [Oliveira 2001]; 1.5 s-1 for (o-aminobenzoyl)-IFSPFRQ-(N-(2,4-dinitrophenyl)ethylenediamine) (pH 7.4, 37°C, cleavage of P-F bond) [Oliveira 2001]; 1.6 s-1 for (o-aminobenzoyl)-GFPPFRQ-(N-(2,4-dinitrophenyl)ethylenediamine) (pH 7.4, 37°C) [Oliveira 2001]; 1.6 s-1 for (o-aminobenzoyl)-FFSPFRQ-(N-(2,4-dinitrophenyl)ethylenediamine) (pH 7.4, 37°C, cleavage of P-F bond) [Oliveira 2001]; 1.6 s-1 for (o-aminobenzoyl)-GFSPFEQ-(N-(2,4-dinitrophenyl)ethylenediamine) (pH 7.4, 37°C, cleavage of P-F bond) [Oliveira 2001]; 1.8 s-1 for (o-aminobenzoyl)-GFQPFRQ-(N-(2,4-dinitrophenyl)ethylenediamine) (pH 7.4, 37°C) [Oliveira 2001]; 1.8 s-1 for (o-aminobenzoyl)-GFSPFHQ-(N-(2,4-dinitrophenyl)ethylenediamine) (pH 7.4, 37°C, cleavage of F-S bond) [Oliveira 2001]; 1.8 s-1 for (o-aminobenzoyl)-GFSPERQ-(N-(2,4-dinitrophenyl)ethylenediamine) (pH 7.4, 37°C, cleavage of P-X bond) [Oliveira 2001]; 2.2 s-1 for (o-aminobenzoyl)-GDSPFRQ-(N-(2,4-dinitrophenyl)ethylenediamine) (pH 7.4, 37°C) [Oliveira 2001]; 2.2 s-1 for (o-aminobenzoyl)-LFSPFRQ-(N-(2,4-dinitrophenyl)ethylenediamine) (pH 7.4, 37°C, cleavage of F-S bond) [Oliveira 2001]; 2.3 s-1 for (o-aminobenzoyl)-GFSPFQQ-(N-(2,4-dinitrophenyl)ethylenediamine) (pH 7.4, 37°C, cleavage of P-F bond) [Oliveira 2001]
kcat in Rattus norvegicus: 2.3 s-1 for (o-aminobenzoyl)-GFSPFAQ-(N-(2,4-dinitrophenyl)ethylenediamine) (pH 7.4, 37°C, cleavage of P-F bond) [Oliveira 2001]; 2.5 s-1 for (o-aminobenzoyl)-GFNPFRQ-(N-(2,4-dinitrophenyl)ethylenediamine) (pH 7.4, 37°C) [Oliveira 2001]; 2.5 s-1 for (o-aminobenzoyl)-GASPFRQ-(N-(2,4-dinitrophenyl)ethylenediamine) (pH 7.4, 37°C) [Oliveira 2001]; 2.6 s-1 for (o-aminobenzoyl)-GFSPFRP-(N-(2,4-dinitrophenyl)ethylenediamine) (pH 7.4, 37°C) [Oliveira 2001]; 2.6 s-1 for (o-aminobenzoyl)-AFSPFRQ-(N-(2,4-dinitrophenyl)ethylenediamine) (pH 7.4, 37°C, cleavage of F-S bond) [Oliveira 2001]; 2.7 s-1 for (o-aminobenzoyl)-GFSPRRQ-(N-(2,4-dinitrophenyl)ethylenediamine) (pH 7.4, 37°C, cleavage of P-X bond) [Oliveira 2001]; 2.9 s-1 for (o-aminobenzoyl)-GQSPFRQ-(N-(2,4-dinitrophenyl)ethylenediamine) (pH 7.4, 37°C) [Oliveira 2001]; 3 s-1 for (o-aminobenzoyl)-GFLPFRQ-(N-(2,4-dinitrophenyl)ethylenediamine) (pH 7.4, 37°C) [Oliveira 2001]; 3 s-1 for (o-aminobenzoyl)-GFSPFRI-(N-(2,4-dinitrophenyl)ethylenediamine) (pH 7.4, 37°C) [Oliveira 2001]; 3 s-1 for (o-aminobenzoyl)-GFSPFHQ-(N-(2,4-dinitrophenyl)ethylenediamine) (pH 7.4, 37°C, cleavage of P-F bond) [Oliveira 2001]; 3 s-1 for (o-aminobenzoyl)-NFSPFRQ-(N-(2,4-dinitrophenyl)ethylenediamine) (pH 7.4, 37°C, cleavage of P-F bond) [Oliveira 2001]; 3.1 s-1 for (o-aminobenzoyl)-GFSPFRE-(N-(2,4-dinitrophenyl)ethylenediamine) (pH 7.4, 37°C) [Oliveira 2001]; 3.1 s-1 for (o-aminobenzoyl)-GFSPFLQ-(N-(2,4-dinitrophenyl)ethylenediamine) (pH 7.4, 37°C, cleavage of P-F bond) [Oliveira 2001]; 3.2 s-1 for (o-aminobenzoyl)-GSSPFRQ-(N-(2,4-dinitrophenyl)ethylenediamine) (pH 7.4, 37°C) [Oliveira 2001]; 3.4 s-1 for (o-aminobenzoyl)-GFDPFRQ-(N-(2,4-dinitrophenyl)ethylenediamine) (pH 7.4, 37°C) [Oliveira 2001]; 3.4 s-1 for (o-aminobenzoyl)-GFSLFRQ-(N-(2,4-dinitrophenyl)ethylenediamine) (pH 7.4, 37°C) [Oliveira 2001]; 3.8 s-1 for (o-aminobenzoyl)-GFSPIRQ-(N-(2,4-dinitrophenyl)ethylenediamine) (pH 7.4, 37°C, cleavage of F-S bond) [Oliveira 2001]; 3.8 s-1 for (o-aminobenzoyl)-LFSPFRQ-(N-(2,4-dinitrophenyl)ethylenediamine) (pH 7.4, 37°C, cleavage of P-F bond) [Oliveira 2001]; 4 s-1 for (o-aminobenzoyl)-GFEPFRQ-(N-(2,4-dinitrophenyl)ethylenediamine) (pH 7.4, 37°C) [Oliveira 2001]; 4 s-1 for (o-aminobenzoyl)-GFSPFDQ-(N-(2,4-dinitrophenyl)ethylenediamine) (pH 7.4, 37°C, cleavage of F-S bond) [Oliveira 2001]; 4.1 s-1 for (o-aminobenzoyl)-SFSPFRQ-(N-(2,4-dinitrophenyl)ethylenediamine) (pH 7.4, 37°C, cleavage of P-F bond) [Oliveira 2001]
kcat in Rattus norvegicus: 4.2 s-1 for (o-aminobenzoyl)-GFSPLRQ-(N-(2,4-dinitrophenyl)ethylenediamine) (pH 7.4, 37°C, cleavage of F-S bond) [Oliveira 2001]; 4.2 s-1 for (o-aminobenzoyl)-GFSPFNQ-(N-(2,4-dinitrophenyl)ethylenediamine) (pH 7.4, 37°C, cleavage of P-F bond) [Oliveira 2001]; 4.3 s-1 for (o-aminobenzoyl)-GFSPFRS-(N-(2,4-dinitrophenyl)ethylenediamine) (pH 7.4, 37°C) [Oliveira 2001]; 4.3 s-1 for (o-aminobenzoyl)-RFSPFRQ-(N-(2,4-dinitrophenyl)ethylenediamine) (pH 7.4, 37°C, cleavage of P-F bond) [Oliveira 2001]; 4.7 s-1 for (o-aminobenzoyl)-QFSPFRQ-(N-(2,4-dinitrophenyl)ethylenediamine) (pH 7.4, 37°C, cleavage of P-F bond) [Oliveira 2001]; 4.7 s-1 for (o-aminobenzoyl)-DFSPFRQ-(N-(2,4-dinitrophenyl)ethylenediamine) (pH 7.4, 37°C, cleavage of P-F bond) [Oliveira 2001]; 4.8 s-1 for (o-aminobenzoyl)-GFSPFRL-(N-(2,4-dinitrophenyl)ethylenediamine) (pH 7.4, 37°C) [Oliveira 2001]; 4.9 s-1 for (o-aminobenzoyl)-GFIPFRQ-(N-(2,4-dinitrophenyl)ethylenediamine) (pH 7.4, 37°C) [Oliveira 2001]; 5.2 s-1 for (o-aminobenzoyl)-GNSPFRQ-(N-(2,4-dinitrophenyl)ethylenediamine) (pH 7.4, 37°C) [Oliveira 2001]; 5.3 s-1 for (o-aminobenzoyl)-GFFPFRQ-(N-(2,4-dinitrophenyl)ethylenediamine) (pH 7.4, 37°C) [Oliveira 2001]; 5.3 s-1 for (o-aminobenzoyl)-GFSPHRQ-(N-(2,4-dinitrophenyl)ethylenediamine) (pH 7.4, 37°C, cleavage of P-X bond) [Oliveira 2001]; 5.7 s-1 for (o-aminobenzoyl)-GFAPFRQ-(N-(2,4-dinitrophenyl)ethylenediamine) (pH 7.4, 37°C) [Oliveira 2001]; 5.8 s-1 for (o-aminobenzoyl)-GESPFRQ-(N-(2,4-dinitrophenyl)ethylenediamine) (pH 7.4, 37°C) [Oliveira 2001]; 5.9 s-1 for (o-aminobenzoyl)-GFSPIRQ-(N-(2,4-dinitrophenyl)ethylenediamine) (pH 7.4, 37°C, cleavage of P-X bond) [Oliveira 2001]; 6 s-1 for (o-aminobenzoyl)-HFSPFRQ-(N-(2,4-dinitrophenyl)ethylenediamine) (pH 7.4, 37°C, cleavage of P-F bond) [Oliveira 2001]; 6.08 s-1 for (o-aminobenzoyl)-GFHPFRQ-(N-(2,4-dinitrophenyl)ethylenediamine) (pH 7.4, 37°C) [Oliveira 2001]; 6.08 s-1 for (o-aminobenzoyl)-GFSPFRR-(N-(2,4-dinitrophenyl)ethylenediamine) (pH 7.4, 37°C) [Oliveira 2001]; 6.08 s-1 for (o-aminobenzoyl)-GFSPFQQ-(N-(2,4-dinitrophenyl)ethylenediamine) (pH 7.4, 37°C, cleavage of F-S bond) [Oliveira 2001]; 6.08 s-1 for (o-aminobenzoyl)-SFSPFRQ-(N-(2,4-dinitrophenyl)ethylenediamine) (pH 7.4, 37°C, cleavage of F-S bond) [Oliveira 2001]; 6.08 s-1 for (o-aminobenzoyl)-IFSPFRQ-(N-(2,4-dinitrophenyl)ethylenediamine) (pH 7.4, 37°C, cleavage of F-S bond) [Oliveira 2001]; 6.08 s-1 for (o-aminobenzoyl)-EFSPFRQ-(N-(2,4-dinitrophenyl)ethylenediamine) (pH 7.4, 37°C, cleavage of F-S bond) [Oliveira 2001]
kcat in Rattus norvegicus: 6.08 s-1 for (o-aminobenzoyl)-GFSPLRQ-(N-(2,4-dinitrophenyl)ethylenediamine) (pH 7.4, 37°C, cleavage of P-X bond) [Oliveira 2001]; 6.3 s-1 for (o-aminobenzoyl)-GFSPFRQ-(N-(2,4-dinitrophenyl)ethylenediamine) (pH 7.4, 37°C) [Oliveira 2001]; 6.3 s-1 for (o-aminobenzoyl)-GFSXFRQ-(N-(2,4-dinitrophenyl)ethylenediamine) (pH 7.4, 37°C) [Oliveira 2001]; 6.3 s-1 for (o-aminobenzoyl)-GFSRFRQ-(N-(2,4-dinitrophenyl)ethylenediamine) (pH 7.4, 37°C) [Oliveira 2001]; 6.3 s-1 for (o-aminobenzoyl)-GFSPFRQ-(N-(2,4-dinitrophenyl)ethylenediamine) (pH 7.4, 37°C, cleavage of P-F bond) [Oliveira 2001]; 6.3 s-1 for (o-aminobenzoyl)-GFSPFRQ-(N-(2,4-dinitrophenyl)ethylenediamine) (pH 7.4, 37°C, cleavage of P-X bond) [Oliveira 2001]; 6.7 s-1 for (o-aminobenzoyl)-GFSFFRQ-(N-(2,4-dinitrophenyl)ethylenediamine) (pH 7.4, 37°C) [Oliveira 2001]; 7 s-1 for (o-aminobenzoyl)-GFSHFRQ-(N-(2,4-dinitrophenyl)ethylenediamine) (pH 7.4, 37°C) [Oliveira 2001]; 7 s-1 for (o-aminobenzoyl)-GFSPFPQ-(N-(2,4-dinitrophenyl)ethylenediamine) (pH 7.4, 37°C, cleavage of P-F bond) [Oliveira 2001]; 7.1 s-1 for (o-aminobenzoyl)-GFSPFRF-(N-(2,4-dinitrophenyl)ethylenediamine) (pH 7.4, 37°C) [Oliveira 2001]; 7.7 s-1 for (o-aminobenzoyl)-GFRPFRQ-(N-(2,4-dinitrophenyl)ethylenediamine) (pH 7.4, 37°C) [Oliveira 2001]; 7.9 s-1 for (o-aminobenzoyl)-GFSPFNQ-(N-(2,4-dinitrophenyl)ethylenediamine) (pH 7.4, 37°C, cleavage of F-S bond) [Oliveira 2001]; 8.2 s-1 for (o-aminobenzoyl)-GFSPDRQ-(N-(2,4-dinitrophenyl)ethylenediamine) (pH 7.4, 37°C, cleavage of P-X bond) [Oliveira 2001]; 8.4 s-1 for (o-aminobenzoyl)-GISPFRQ-(N-(2,4-dinitrophenyl)ethylenediamine) (pH 7.4, 37°C) [Oliveira 2001]; 8.8 s-1 for (o-aminobenzoyl)-GFSSFRQ-(N-(2,4-dinitrophenyl)ethylenediamine) (pH 7.4, 37°C) [Oliveira 2001]; 8.9 s-1 for (o-aminobenzoyl)-GFSNFRQ-(N-(2,4-dinitrophenyl)ethylenediamine) (pH 7.4, 37°C) [Oliveira 2001]; 8.9 s-1 for (o-aminobenzoyl)-GFSPDRQ-(N-(2,4-dinitrophenyl)ethylenediamine) (pH 7.4, 37°C, cleavage of F-S bond) [Oliveira 2001]; 9.8 s-1 for (o-aminobenzoyl)-AFSPFRQ-(N-(2,4-dinitrophenyl)ethylenediamine) (pH 7.4, 37°C, cleavage of P-F bond) [Oliveira 2001]; 10.1 s-1 for (o-aminobenzoyl)-GFSPNRQ-(N-(2,4-dinitrophenyl)ethylenediamine) (pH 7.4, 37°C, cleavage of P-X bond) [Oliveira 2001]; 10.2 s-1 for (o-aminobenzoyl)-GFSAFRQ-(N-(2,4-dinitrophenyl)ethylenediamine) (pH 7.4, 37°C) [Oliveira 2001]; 11.1 s-1 for (o-aminobenzoyl)-GFSPFIQ-(N-(2,4-dinitrophenyl)ethylenediamine) (pH 7.4, 37°C, cleavage of P-F bond) [Oliveira 2001]
kcat in Rattus norvegicus: 11.5 s-1 for (o-aminobenzoyl)-GLSPFRQ-(N-(2,4-dinitrophenyl)ethylenediamine) (pH 7.4, 37°C) [Oliveira 2001]; 11.5 s-1 for (o-aminobenzoyl)-GPSPFRQ-(N-(2,4-dinitrophenyl)ethylenediamine) (pH 7.4, 37°C) [Oliveira 2001]; 11.8 s-1 for (o-aminobenzoyl)-GFSPFEQ-(N-(2,4-dinitrophenyl)ethylenediamine) (pH 7.4, 37°C, cleavage of F-S bond) [Oliveira 2001]; 12.3 s-1 for (o-aminobenzoyl)-GFSPFRN-(N-(2,4-dinitrophenyl)ethylenediamine) (pH 7.4, 37°C) [Oliveira 2001]; 12.3 s-1 for (o-aminobenzoyl)-GFSPQRQ-(N-(2,4-dinitrophenyl)ethylenediamine) (pH 7.4, 37°C, cleavage of P-X bond) [Oliveira 2001]; 13.3 s-1 for (o-aminobenzoyl)-GRSPFRQ-(N-(2,4-dinitrophenyl)ethylenediamine) (pH 7.4, 37°C) [Oliveira 2001]; 14.5 s-1 for (o-aminobenzoyl)-GHSPFRQ-(N-(2,4-dinitrophenyl)ethylenediamine) (pH 7.4, 37°C) [Oliveira 2001]; 17.5 s-1 for (o-aminobenzoyl)-GFSPFRA-(N-(2,4-dinitrophenyl)ethylenediamine) (pH 7.4, 37°C) [Oliveira 2001]; 18.5 s-1 for (o-aminobenzoyl)-GFSPARQ-(N-(2,4-dinitrophenyl)ethylenediamine) (pH 7.4, 37°C, cleavage of P-X bond) [Oliveira 2001]; 21.5 s-1 for (o-aminobenzoyl)-GFSPSRQ-(N-(2,4-dinitrophenyl)ethylenediamine) (pH 7.4, 37°C, cleavage of P-X bond) [Oliveira 2001]; 24.7 s-1 for (o-aminobenzoyl)-GFSDFRQ-(N-(2,4-dinitrophenyl)ethylenediamine) (pH 7.4, 37°C) [Oliveira 2001]; 0.027 s-1 for 7-methoxycoumarin-4-acetyl-Pro-Leu-Gly-Pro-Lys-dinitrophenyl (pH 7.8, mutant enzyme Y612F) [Sigman 2003]; 9.9 s-1 for 7-methoxycoumarin-4-acetyl-Pro-Leu-Gly-Pro-Lys-dinitrophenyl (pH 7.8, wild-type enzyme) [Sigman 2003]; 0.3 s-1 for 7-methoxycoumarin-4-acetyl-(L-Ala-L-Lys(2,4-dinitrophenyl))-bradykinin (pH 7.8, 23°C) [Sigman 2005]; 0.72 s-1 for 7-methoxycoumarin-4-acetyl-(L-Ala-L-Lys(2,4-dinitrophenyl))-bradykinin (pH 7.8, 23°C, presence of 1.5 M urea) [Sigman 2005]; 0.91 s-1 for 7-methoxycoumarin-4-acetyl-(L-Ala-L-Lys(2,4-dinitrophenyl))-bradykinin (pH 7.8, 23°C, presence of 2.5 M urea) [Sigman 2005]; 1.07 s-1 for 7-methoxycoumarin-4-acetyl-(L-Ala-L-Lys(2,4-dinitrophenyl))-bradykinin (pH 7.8, 23°C, presence of 3.5 M urea) [Sigman 2005]; 0.001 s-1 for Abz-GFSIFRQEDDnp (pH 7.4, 37°C, recombinant GST-tagged wild-type enzyme) [Machado 2007]; 0.2 s-1 for Abz-GFSWFRQEDDnp (pH 7.4, 37°C, recombinant GST-tagged mutant Y605A) [Machado 2007]; 0.6 s-1 for Abz-GFSRFRQEDDnp (pH 7.4, 37°C, recombinant GST-tagged mutant Y605A) [Machado 2007]; 1.4 s-1 for 2-aminobenzoyl-GFSPFRQ-(N-2,4-dinitrophenyl)ethylenediamine (pH 7.4, 37°C, recombinant GST-tagged mutant Y605F) [Machado 2007]
kcat in Rattus norvegicus: 1.5 s-1 for Abz-GFSSFRQEDDnp (pH 7.4, 37°C, recombinant GST-tagged mutant Y605A) [Machado 2007]; 1.5 s-1 for Abz-GFSRFRQEDDnp (pH 7.4, 37°C, recombinant GST-tagged mutant Y605F) [Machado 2007]; 1.5 s-1 for Abz-GFSEFRQEDDnp (pH 7.4, 37°C, recombinant GST-tagged wild-type enzyme) [Machado 2007]; 1.7 s-1 for Abz-GFSSFRQEDDnp (pH 7.4, 37°C, recombinant GST-tagged mutant Y605F) [Machado 2007]; 1.8 s-1 for Abz-GFSHFRQEDDnp (pH 7.4, 37°C, recombinant GST-tagged mutant Y605A) [Machado 2007]; 2.6 s-1 for Abz-GFSAFRQEDDnp (pH 7.4, 37°C, recombinant GST-tagged mutant Y605F) [Machado 2007]; 2.7 s-1 for Abz-GFSWFRQEDDnp (pH 7.4, 37°C, recombinant GST-tagged wild-type enzyme) [Machado 2007]; 3.2 s-1 for Abz-GFSEFRQEDDnp (pH 7.4, 37°C, recombinant GST-tagged mutant Y605F) [Machado 2007]; 3.4 s-1 for Abz-GFSLFRQEDDnp (pH 7.4, 37°C, recombinant GST-tagged wild-type enzyme) [Machado 2007]; 4.7 s-1 for 2-aminobenzoyl-GFSPFRQ-(N-2,4-dinitrophenyl)ethylenediamine (pH 7.4, 37°C, recombinant GST-tagged mutant Y605A) [Machado 2007]; 5 s-1 for Abz-GFSIFRQEDDnp (pH 7.4, 37°C, recombinant GST-tagged mutant Y605A) [Machado 2007]; 5.3 s-1 for Abz-GFSEFRQEDDnp (pH 7.4, 37°C, recombinant GST-tagged mutant Y605A) [Machado 2007]; 5.8 s-1 for Abz-GFSQFRQEDDnp (pH 7.4, 37°C, recombinant GST-tagged mutant Y605A) [Machado 2007]; 6.2 s-1 for Abz-GFSyFRQEDDnp (pH 7.4, 37°C, recombinant GST-tagged wild-type enzyme) [Machado 2007]; 6.3 s-1 for 2-aminobenzoyl-GFSPFRQ-(N-2,4-dinitrophenyl)ethylenediamine (pH 7.4, 37°C, recombinant GST-tagged wild-type enzyme) [Machado 2007]; 6.3 s-1 for Abz-GFSQFRQEDDnp (pH 7.4, 37°C, recombinant GST-tagged wild-type enzyme) [Machado 2007]; 6.4 s-1 for Abz-GFSyFRQEDDnp (pH 7.4, 37°C, recombinant GST-tagged mutant Y605F) [Machado 2007]; 6.7 s-1 for Abz-GFSFFRQEDDnp (pH 7.4, 37°C, recombinant GST-tagged wild-type enzyme) [Machado 2007]; 7 s-1 for Abz-GFSLFRQEDDnp (pH 7.4, 37°C, recombinant GST-tagged mutant Y605A) [Machado 2007]; 7 s-1 for Abz-GFSRFRQEDDnp (pH 7.4, 37°C, recombinant GST-tagged wild-type enzyme) [Machado 2007]; 8.8 s-1 for Abz-GFSSFRQEDDnp (pH 7.4, 37°C, recombinant GST-tagged wild-type enzyme) [Machado 2007]; 9.1 s-1 for Abz-GFSWFRQEDDnp (pH 7.4, 37°C, recombinant GST-tagged mutant Y605F) [Machado 2007]; 10.2 s-1 for Abz-GFSAFRQEDDnp (pH 7.4, 37°C, recombinant GST-tagged wild-type enzyme) [Machado 2007]; 10.4 s-1 for Abz-GFSAFRQEDDnp (pH 7.4, 37°C, recombinant GST-tagged mutant Y605A) [Machado 2007]; 12.1 s-1 for Abz-GFSQFRQEDDnp (pH 7.4, 37°C, recombinant GST-tagged mutant Y605F) [Machado 2007]
kcat in Rattus norvegicus: 12.7 s-1 for Abz-GFSFFRQEDDnp (pH 7.4, 37°C, recombinant GST-tagged mutant Y605A) [Machado 2007]; 13.6 s-1 for Abz-GFSIFRQEDDnp (pH 7.4, 37°C, recombinant GST-tagged mutant Y605F) [Machado 2007]; 13.6 s-1 for Abz-GFSLFRQEDDnp (pH 7.4, 37°C, recombinant GST-tagged mutant Y605F) [Machado 2007]; 15.1 s-1 for Abz-GFSHFRQEDDnp (pH 7.4, 37°C, recombinant GST-tagged mutant Y605F) [Machado 2007]; 20.4 s-1 for Abz-GFSyFRQEDDnp (pH 7.4, 37°C, recombinant GST-tagged mutant Y605A) [Machado 2007]; 24.7 s-1 for Abz-GFSHFRQEDDnp (pH 7.4, 37°C, recombinant GST-tagged wild-type enzyme) [Machado 2007]; 27.3 s-1 for Abz-GFSFFRQEDDnp (pH 7.4, 37°C, recombinant GST-tagged mutant Y605F) [Machado 2007]; 0.00037 s-1 for 7-methoxycoumarin-4-acetyl-Pro-Leu-Gly-Pro-Lys-dinitrophenol (mutant Y612F, 23°C, pH 7.8) [Bruce 2008]; 0.00052 s-1 for (7-methoxycoumarin-4-yl)acetyl-Leu-Glu-Asn-Lys-Pro-Arg-Arg-Pro-Lys(Dnp)-OH (mutant Y612F, 23°C, pH 7.8) [Bruce 2008]; 0.0015 s-1 for (7-methoxycoumarin-4-yl)acetyl-Leu-Glu-Asn-Lys-Pro-Arg-Arg-Pro-Lys(Dnp)-OH (mutant Y605FY612F, 23°C, pH 7.8) [Bruce 2008]; 0.0023 s-1 for 7-methoxycoumarin-4-acetyl-Pro-Leu-Gly-Pro-Lys-dinitrophenol (mutant Y605FY612F, 23°C, pH 7.8) [Bruce 2008]; 0.0026 s-1 for 7-methoxycoumarin-4-acetyl-Pro-Leu-Gly-Pro-Lys-dinitrophenol (mutant G603P, 23°C, pH 7.8) [Bruce 2008]; 0.00449 s-1 for (7-methoxycoumarin-4-yl)acetyl-Leu-Glu-Asn-Lys-Pro-Arg-Arg-Pro-Lys(Dnp)-OH (mutant G603P, 23°C, pH 7.8) [Bruce 2008]; 0.0086 s-1 for 7-methoxycoumarin-4-acetyl-Pro-Leu-Gly-Pro-Lys-dinitrophenol (mutant Y605F, 23°C, pH 7.8) [Bruce 2008]; 0.012 s-1 for (7-methoxycoumarin-4-yl)acetyl-Leu-Glu-Asn-Lys-Pro-Arg-Arg-Pro-Lys(Dnp)-OH (mutant Y605F, 23°C, pH 7.8) [Bruce 2008]; 0.025 s-1 for (7-methoxycoumarin-4-yl)acetyl-Glu-His-Trp-Ser-Tyr-Gly-Leu-Arg-Pro-OH (mutant Y605FY612F, 23°C, pH 7.8) [Bruce 2008]; 0.03 s-1 for 7-methoxycoumarin-4-acetyl-Pro-Leu-Gly-Pro-Lys-dinitrophenol (mutant G599A, 23°C, pH 7.8) [Bruce 2008]; 0.061 s-1 for (7-methoxycoumarin-4-yl)acetyl-Glu-His-Trp-Ser-Tyr-Gly-Leu-Arg-Pro-OH (mutant Y612F, 23°C, pH 7.8) [Bruce 2008]; 0.1 s-1 for 7-methoxycoumarin-4-acetyl-[Ala7, Lys(dinitrophenol)9]-bradykinin (mutant Y605FY612F, 23°C, pH 7.8) [Bruce 2008]; 0.11 s-1 for 7-methoxycoumarin-4-acetyl-Pro-Leu-Gly-Pro-Lys-dinitrophenol (mutant G604A, 23°C, pH 7.8) [Bruce 2008]; 0.11 s-1 for (7-methoxycoumarin-4-yl)acetyl-Leu-Glu-Asn-Lys-Pro-Arg-Arg-Pro-Lys(Dnp)-OH (mutant G604A, 23°C, pH 7.8) [Bruce 2008]; 0.18 s-1 for (7-methoxycoumarin-4-yl)acetyl-Leu-Glu-Asn-Lys-Pro-Arg-Arg-Pro-Lys(Dnp)-OH (mutant G599A, 23°C, pH 7.8) [Bruce 2008]
kcat in Rattus norvegicus: 0.18 s-1 for 7-methoxycoumarin-4-acetyl-[Ala7, Lys(dinitrophenol)9]-bradykinin (mutant G603P, 23°C, pH 7.8) [Bruce 2008]; 0.193 s-1 for 7-methoxycoumarin-4-acetyl-Pro-Leu-Gly-Pro-Lys-dinitrophenol (mutant G611A, 23°C, pH 7.8) [Bruce 2008]; 0.27 s-1 for 7-methoxycoumarin-4-acetyl-[Ala7, Lys(dinitrophenol)9]-bradykinin (mutant G603A/G604A, 23°C, pH 7.8) [Bruce 2008]; 0.28 s-1 for 7-methoxycoumarin-4-acetyl-[Ala7, Lys(dinitrophenol)9]-bradykinin (mutant G603A, 23°C, pH 7.8) [Bruce 2008]; 0.3 s-1 for (7-methoxycoumarin-4-yl)acetyl-Leu-Glu-Asn-Lys-Pro-Arg-Arg-Pro-Lys(Dnp)-OH (mutant G611A, 23°C, pH 7.8) [Bruce 2008]; 0.3 s-1 for 7-methoxycoumarin-4-acetyl-[Ala7, Lys(dinitrophenol)9]-bradykinin (wild-type, 23°C, pH 7.8) [Bruce 2008]; 0.33 s-1 for (7-methoxycoumarin-4-yl)acetyl-Leu-Glu-Asn-Lys-Pro-Arg-Arg-Pro-Lys(Dnp)-OH (wild-type, 23°C, pH 7.8) [Bruce 2008]; 0.34 s-1 for 7-methoxycoumarin-4-acetyl-[Ala7, Lys(dinitrophenol)9]-bradykinin (mutant Y605F, 23°C, pH 7.8) [Bruce 2008]; 0.44 s-1 for 7-methoxycoumarin-4-acetyl-Pro-Leu-Gly-Pro-Lys-dinitrophenol (wild-type, 23°C, pH 7.8) [Bruce 2008]; 0.53 s-1 for 7-methoxycoumarin-4-acetyl-[Ala7, Lys(dinitrophenol)9]-bradykinin (mutant G604A, 23°C, pH 7.8) [Bruce 2008]; 0.75 s-1 for 7-methoxycoumarin-4-acetyl-[Ala7, Lys(dinitrophenol)9]-bradykinin (mutant Y612F, 23°C, pH 7.8) [Bruce 2008]; 0.86 s-1 for 7-methoxycoumarin-4-acetyl-[Ala7, Lys(dinitrophenol)9]-bradykinin (mutant G599A, 23°C, pH 7.8) [Bruce 2008]; 1.22 s-1 for (7-methoxycoumarin-4-yl)acetyl-Leu-Glu-Asn-Lys-Pro-Arg-Arg-Pro-Lys(Dnp)-OH (mutant G603A/G604A, 23°C, pH 7.8) [Bruce 2008]; 1.26 s-1 for (7-methoxycoumarin-4-yl)acetyl-Leu-Glu-Asn-Lys-Pro-Arg-Arg-Pro-Lys(Dnp)-OH (mutant G603A, 23°C, pH 7.8) [Bruce 2008]; 1.34 s-1 for 7-methoxycoumarin-4-acetyl-[Ala7, Lys(dinitrophenol)9]-bradykinin (mutant G611A, 23°C, pH 7.8) [Bruce 2008]; 1.4 s-1 for (7-methoxycoumarin-4-yl)acetyl-Glu-His-Trp-Ser-Tyr-Gly-Leu-Arg-Pro-OH (mutant Y605F, 23°C, pH 7.8) [Bruce 2008]; 2.32 s-1 for 7-methoxycoumarin-4-acetyl-Pro-Leu-Gly-Pro-Lys-dinitrophenol (mutant G603A, 23°C, pH 7.8) [Bruce 2008]; 2.44 s-1 for 7-methoxycoumarin-4-acetyl-Pro-Leu-Gly-Pro-Lys-dinitrophenol (mutant G603A/G604A, 23°C, pH 7.8) [Bruce 2008]; 11.2 s-1 for (7-methoxycoumarin-4-yl)acetyl-Glu-His-Trp-Ser-Tyr-Gly-Leu-Arg-Pro-OH (wild-type, 23°C, pH 7.8) [Bruce 2008]
Specific activity in Rattus norvegicus: 0.006 µmol/min/mg [Dahms 1992]; 20.3 µmol/min/mg [Orlowski 1989]; 28.7 µmol/min/mg [Orlowski 1983]
Function in Rattus norvegicus: malfunction (inhibition of EP24.15 activity with a specific inhibitor augments the steroid-induced luteinizing hormone increase in ovariectomized rats) [Wu 1997]; physiological function (EP24.15 can modulate the concentrations of gonadotropin-releasing hormone within the hypothalamo-hypophysial portal blood and thereby plays a physiological role in reproduction) [Wu 1997]; metabolism (EP24.15 is the main enzyme of luteinizing hormone-releasing hormone, i.e. LHRH, metabolism as the prime mediator of LHRH-I degradation in both the brain and periphery) [Cleverly 2010]; physiological function (many roles of EP24.15 in the metabolism of neuropeptides and in cell regulation, overview) [Cleverly 2010]; metabolism (enzyme activity changes in the brain might play important role in the balance of neuropeptide level correlated with cocaine effects) [Dalio 2012]; physiological function (the enzyme is implicated in the processing of opioid peptides, including, beta-neoendorphin, alpha-neoendorphin, dynorphin 1-8 and nociceptin/orphanin, modifications on TOP activity can potentially result in alterations in the metabolism of these neuropeptides and in vivo could be related to cocaine addiction) [Dalio 2012]; expression and activity of thimet oligopeptidase are increased in the hippocampus in rats during the acute phase of pilocarpine-induced epilepsy model, but not in the silent phase. In addition, decreased enzyme distribution is also visualized by immunohistochemistry. These alterations can be related to a failure in the mechanisms involved in clearance of inflammatory peptides in the hippocampus, suggesting an accumulation of potentially harmful substances in nervous tissue such as amyloid beta, bradykinin, and antigenic peptides [Simoes 2014]; metabolism (elevations in the levels of thimet oligopeptidase, Ang-(1-7), and of receptor Mas transcripts are observed in chronically stimulated epileptic rats) [Pereira 2013]; physiological function (angiotensin-(1-7) is the main metabolite of angiotensin I in rat hippocampi, and thimet oligopeptidase is the main enzyme involved in the generation of Ang-(1-7), which binds to the receptor Mas. In the central nervous system specifically, the heptapeptide is involved in learning and memory processes that occur in central limbic regions, such as the hippocampus) [Pereira 2013]; redox modulation of thimet oligopeptidase activity by hydrogen peroxide [Icimoto 2017]; physiological function (thimet oligopeptidase (TOP) can process a diversity of bioactive peptides. TOP is one of the main postproteasomal enzymes that process peptide antigens in the MHC class I presentation route. Fine regulation of TOP activity by hydrogen peroxide. Contrary to the oxidation produced by aging associated with enzyme oligomerization and inhibition, H2O2 oxidation produces sulfenic acid and maintains recombinant TOP in the monomeric form. Consistent with the involvement of rTOP in a signaling redox cascade, the H2O2-oxidized recombinant TOP reacts with dimeric thioredoxin-1 (TRx-1) and remains covalently bound to one subunit of TRx-1) [Icimoto 2017]
Expression in Rattus norvegicus: up-regulated (cocaine treatment causes an increase in the ventral striatum in enzyme specific activity and enzyme relative mRNA amount determined by real time RT-PCR) [Dalio 2012]; up-regulated (expression and activity of thimet oligopeptidase are increased in the hippocampus of in rats during the acute phase of pilocarpine-induced epilepsy model) [Simoes 2014]
Localisation in Rattus norvegicus: extracellular (the enzyme is secreted) [Wu 1997]; cytoplasm (EP24.15 is predominantly located in the cytoplasm and is secreted into the extracellular space) [Cleverly 2010]; extracellular (EP24.15 is predominantly located in the cytoplasm and is secreted into the extracellular space) [Cleverly 2010]; EP24.15 does not contain a membrane anchoring motif yet it is localised to the extracellular surface of the plasma membrane [Cleverly 2010]; cytosol [Icimoto 2017]; mitochondrion [Icimoto 2017]; mitoplast [Icimoto 2017]

References:
[Dahms 1992] Dahms, P.; Mentlein, R. Purification of the main somatostatin-degrading proteases from rat and pig brains, their action on other neuropeptides, and their identification as endopeptidases 24.15 and 24.16 (1992), Eur. J. Biochem., 208, 145-154.
[Orlowski 1989] Orlowski, M.; Reznik, S.; Ayala, J.; Pierotti, A.R. Endopeptidase 24.15 from rat testes. Isolation of the enzyme and its specificity toward synthetic and natural peptides, including enkephalin-containing peptides (1989), Biochem. J., 261, 951-958.
[Orlowski 1983] Orlowski, M.; Michaud, C.; Chu, T.G. A soluble metalloendopeptidase from rat brain. Purification of the enzyme and determination of specificity with synthetic and natural peptides (1983), Eur. J. Biochem., 135, 81-88.
[Oliveira 2001] Oliveira, V.; Campos, M.; Melo, R.L.; Ferro, E.S.; Camargo, A.C.; Juliano, M.A.; Juliano, L. Substrate specificity characterization of recombinant metallo oligo-peptidases thimet oligopeptidase and neurolysin (2001), Biochemistry, 40, 4417-4425.
[Sigman 2003] Sigman, J.A.; Edwards, S.R.; Pabon, A.; Glucksman, M.J.; Wolfson, A.J. pH dependence studies provide insight into the structure and mechanism of thimet oligopeptidase (EC 3.4.24.15) (2003), FEBS Lett., 545, 224-228.
[Sigman 2005] Sigman, J.A.; Patwa, T.H.; Tablante, A.V.; Joseph, C.D.; Glucksman, M.J.; Wolfson, A.J. Flexibility in substrate recognition by thimet oligopeptidase as revealed by denaturation studies (2005), Biochem. J., 388, 255-261.
[Machado 2007] Machado, M.F.; Rioli, V.; Dalio, F.M.; Castro, L.M.; Juliano, M.A.; Tersariol, I.L.; Ferro, E.S.; Juliano, L.; Oliveira, V. The role of Tyr605 and Ala607 of thimet oligopeptidase and Tyr606 and Gly608 of neurolysin in substrate hydrolysis and inhibitor binding (2007), Biochem. J., 404, 279-288.
[Bruce 2008] Bruce, L.A.; Sigman, J.A.; Randall, D.; Rodriguez, S.; Song, M.M.; Dai, Y.; Elmore, D.E.; Pabon, A.; Glucksman, M.J.; Wolfson, A.J. Hydrogen bond residue positioning in the 599-611 loop of thimet oligopeptidase is required for substrate selection (2008), FEBS J., 275, 5607-5617.
[Wu 1997] Wu, T.J.; Pierotti, A.R.; Jakubowski, M.; Sheward, W.J.; Glucksman, M.J.; Smith, A.I.; King, J.C.; Fink, G.; Roberts, J.L. Endopeptidase EC 3.4.24.15 presence in the rat median eminence and hypophysial portal blood and its modulation of the luteinizing hormone surge (1997), J. Neuroendocrinol., 9, 813-822.
[Cleverly 2010] Cleverly, K.; Wu, T.J. Is the metalloendopeptidase EC 3.4.24.15 (EP24.15), the enzyme that cleaves luteinizing hormone-releasing hormone (LHRH), an activating enzyme? (2010), Reproduction, 139, 319-330.
[Dalio 2012] Dalio, F.M.; Visniauskas, B.; Bicocchi, E.S.; Perry, J.C.; Freua, R.; Gesteira, T.F.; Nader, H.B.; Machado, M.F.; Tufik, S.; Ferro, E.S.; Andersen, M.L.; Toledo, C.A.; Chagas, J.R.; Oliveira, V. Acute cocaine treatment increases thimet oligopeptidase in the striatum of rat brain (2012), Biochem. Biophys. Res. Commun., 419, 724-727.
[Simoes 2014] Simoes, P.S.; Visniauskas, B.; Perosa, S.R.; Yacubian, E.M.; Centeno, R.; Canzian, M.; Lopes-Cendes, I.; Maurer Morelli, C.V.; Carrete, H.; Cavalheiro, E.A.; Tufik, S.; Chagas, J.R.; Mazzacoratti, M.d.a..G. Expression and activity of thimet oligopeptidase (TOP) are modified in the hippocampus of subjects with temporal lobe epilepsy (TLE) (2014), Epilepsia, 55, 754-762.
[Pereira 2013] Pereira, M.G.; Souza, L.L.; Becari, C.; Duarte, D.A.; Camacho, F.R.; Oliveira, J.A.; Gomes, M.D.; Oliveira, E.B.; Salgado, M.C.; Garcia-Cairasco, N.; Costa-Neto, C.M. Angiotensin II-independent angiotensin-(1-7) formation in rat hippocampus: involvement of thimet oligopeptidase (2013), Hypertension, 62, 879-885.
[Icimoto 2017] Icimoto, M.Y.; Ferreira, J.C.; Yokomizo, C.H.; Bim, L.V.; Marem, A.; Gilio, J.M.; Oliveira, V.; Nantes, I.L. Redox modulation of thimet oligopeptidase activity by hydrogen peroxide (2017), FEBS Open Bio, 7, 1037-1050 .